00401 - Novobiocin biosynthesis in Parageobacillus thermoglucosidasius
Subsystem of Parageobacillus thermoglucosidasius NCIMB 11955 genome-scale model (BioModels BIOMD0000001084), a genome-scale metabolic model of Parageobacillus thermoglucosidasius. It holds 6 reactions and 7 genes.

reaction | equation | compartment | EC | gene rule | PMID
PPND: Prephenate:NAD+ oxidoreductase(decarboxylating) | Prephenate + NAD+ => CO2 + NADH + 3-(4-Hydroxyphenyl)pyruvate | cytosol | 1.3.1.12 | RTMO03797 | -
TYRTA: L-tyrosine:2-oxoglutarate aminotransferase | L-Glutamate + 3-(4-Hydroxyphenyl)pyruvate <=> 2-Oxoglutarate + L-Tyrosine | cytosol | 2.6.1.5, 2.6.1.57 | RTMO00246 or RTMO04309 or RTMO03795 or RTMO00859 or RTMO03134 or RTMO03310 | -
ASPTA: L-Aspartate:2-oxoglutarate aminotransferase | 2-Oxoglutarate + L-Aspartate <=> L-Glutamate + Oxaloacetate | cytosol | 2.6.1.1 | RTMO03310 or RTMO04309 | -
PHETA1: L-Phenylalanine:2-oxoglutarate aminotransferase | L-Phenylalanine + 2-Oxoglutarate <=> Phenylpyruvate + L-Glutamate | cytosol | 2.6.1.57, 2.6.1.5, 2.6.1.9, 2.6.1.1 | RTMO00246 or RTMO03134 or RTMO04309 or RTMO03795 or RTMO00859 or RTMO03310 | -
HSTPT: 5-Amino-2-oxopentanoate:2-oxoglutarate aminotransferase | L-Glutamate + 3-(Imidazol-4-yl)-2-oxopropyl => 2-Oxoglutarate + L-Histidinol (hisp_c) | cytosol | 2.6.1.9 | RTMO03795 | -
ARAT: aromatic-amino-acid transaminase | L-Glutamate + 4-Methylthio-2-oxobutanoic => 2-Oxoglutarate + L-Methionine | cytosol | 2.6.1.57 | RTMO00246 or RTMO00859 or RTMO03134 | -

Genes: RTMO03310, RTMO04309, RTMO00246, RTMO03134, RTMO03795, RTMO00859, RTMO03797